Organism: Plasmodium falciparum 3D7
Source: Malaria Parasite Metabolic Pathways (MPMP)

Roles in the map and the genes that fill them:
- PF3D7_1414400: serine/threonine protein phosphatase PP1
- PF3D7_1479000: acyl-CoA synthetase
- PF3D7_0312400
- PF3D7_0827900: protein disulfide isomerase
- PF3D7_1444800: fructose-bisphosphate aldolase
- PF3D7_1439900: triosephosphate isomerase
- PF3D7_1462800: glyceraldehyde-3-phosphate dehydrogenase
- PF3D7_1216200: glycerol-3-phosphate dehydrogenase [NAD+], putative
- PF3D7_1015900: enolase
- PF3D7_0626800: pyruvate kinase
- PF3D7_1324900: L-lactate dehydrogenase
- PF3D7_1012400: hypoxanthine-guanine phosphoribosyltransferase
- PF3D7_1008900: adenylate kinase
- PF3D7_0513300
- PF3D7_1343000: phosphoethanolamine N-methyltransferase
- PF3D7_0207500: serine repeat antigen 6
- PF3D7_0207600: serine repeat antigen 5
- PF3D7_0303000: N-ethylmaleimide-sensitive fusion protein
- PF3D7_0416800: small GTP-binding protein sar1
- PF3D7_0822600: protein transport protein SEC23
- PF3D7_1437800: 41-2 protein antigen precursor trafficking protein particle complex subunit 5, putative
- PF3D7_0501300
- PF3D7_0603400: trophozoite exported protein 1
- PF3D7_0202200: EMP1-trafficking protein
- PF3D7_0731100: gametocyte exported protein 11 EMP1-trafficking protein
- PF3D7_1478600: EMP1-trafficking protein
- PF3D7_0730900: EMP1-trafficking protein
- PF3D7_1002100
- PF3D7_1302000: EMP1-trafficking protein
- PF3D7_0929400: high molecular weight rhoptry protein 2
- PF3D7_0302200: cytoadherence linked asexual protein 3.2
- PF3D7_0302500
- PF3D7_0935800: cytoadherence linked asexual protein 9
- PF3D7_0905400
- PF3D7_0201900: erythrocyte membrane protein 3
- PF3D7_1149000
- PF3D7_1038400: gametocyte-specific protein
- PF3D7_0202000
- PF3D7_1370300
- PF3D7_0525400
- PF3D7_0702400: small exported membrane protein 1
- PF3D7_1001900: Plasmodium exported protein (hyp16), unknown function
- PF3D7_1001000: chondroitin sulfate a ligand; plasmodium exported protein (hyp12)
- PF3D7_0114100: Pfmc-2TM Maurer's cleft two transmembrane protein
- PF3D7_0222100
- PF3D7_0601200: Pfmc-2TM Maurer's cleft two transmembrane protein
- PF3D7_1033200
- PF3D7_0202500: early transcribed membrane protein 2
- PF3D7_0310400
- PF3D7_0501200
- PF3D7_0401800: Plasmodium exported protein (PHISTb), unknown function
- PF3D7_0532400: lysine-rich membrane-associated PHISTb protein
- PF3D7_0201600
- PF3D7_0935900: ring-exported protein 1
- PF3D7_0936000
- PF3D7_0936300: ring-exported protein 3
- PF3D7_0936400: ring-exported protein 4
- PF3D7_0717600: inner membrane complex protein, putative
- PF3D7_0214100: protein transport protein SEC31
- PF3D7_0324100: Pfmc-2TM Maurer's cleft two transmembrane protein
- PF3D7_1100800: Pfmc-2TM Maurer's cleft two transmembrane protein
- PF3D7_0701600: Pfmc-2TM Maurer's cleft two transmembrane protein
- PF3D7_1101700: Pfmc-2TM Maurer's cleft two transmembrane protein
- PF3D7_0631400: Pfmc-2TM Maurer's cleft two transmembrane protein
- PF3D7_1039700: Pfmc-2TM Maurer's cleft two transmembrane protein
- PF3D7_0101300
- PF3D7_0221500
- PF3D7_0713100: Pfmc-2TM Maurer's cleft two transmembrane protein
- PF3D7_1240100: early transcribed membrane protein 12
- PF3D7_0700800: Pfmc-2TM Maurer's cleft two transmembrane protein
- PF3D7_1334500: MSP7-like protein
- PF3D7_1037300: ADP, ATP carrier protein 1, aac1
- PF3D7_1456800: V-type H(+)-translocating pyrophosphatase, putative, VP1
- PF3D7_0818200: 14-3-3 protein
- PF3D7_1117700: GTP-binding nuclear protein RAN/TC4
- PF3D7_0826700: receptor for activated c kinase
- PF3D7_1134000: PfHsp70-3
- PF3D7_0818900: PfHsp70-1
- PF3D7_0708400: heat shock protein 90
- PF3D7_0917900: PfHsp70-2
- PF3D7_0501100: co-chaperone j domain protein jdp
- PF3D7_1471100: exported protein 2
- PF3D7_0423700: early transcribed membrane protein 4
- PF3D7_0532100
- PF3D7_1001500: early transcribed membrane protein 10., ETRAMP10.1
- PF3D7_1102700: early transcribed membrane protein 11.1
- PF3D7_1102800: early transcribed membrane protein 11.2
- PF3D7_1353200: membrane associated histidine-rich protein 2
- PF3D7_1228600: merozoite surface protein 9
- PF3D7_1016300: glycophorin binding protein
- PF3D7_1301200: glycophorin binding protein
- PF3D7_1401000: GBPH protein
- PF3D7_1335100: merozoite surface protein 7
- PF3D7_0501500
- PF3D7_1121600: parasitophorous vacuole membrane antigen QF 116 exported protein 1 circumsporozoite-related antigen
- PF3D7_0406200: parasitophorous vacuole membrane protein s16; sexual stage-specific protein s16
- PF3D7_1222300: endoplasmin, putative
- PF3D7_0911300: cysteine repeat modular protein 1
- PF3D7_0718300: cysteine repeat modular protein 2
- PF3D7_1101800: exported protein family 1
- PF3D7_0101400: exported protein family 1, pseudogene
- PF3D7_0324000: exported protein family 1
- PF3D7_1039600
- PF3D7_0222000
- PF3D7_0701700
- PF3D7_0601300: exported protein family 1
- PF3D7_0114000
- PF3D7_0631500: Plasmodium exported protein (hyp4), unknown function exported protein family 3
- PF3D7_0701500: Plasmodium exported protein (hyp4), unknown function exported protein family 3
- PF3D7_1039800: Plasmodium exported protein (hyp4), unknown function exported protein family 3
- PF3D7_0101200
- PF3D7_0222200
- PF3D7_0601100: exported protein family 3 Plasmodium exported protein (hyp4), unknown function
- PF3D7_0114200: Plasmodium exported protein (hyp4), unknown function exported protein family 3
- PF3D7_0101100: exported protein family 4 Plasmodium exported protein (hyp5), unknown function
- PF3D7_0102200: ring-infected erythrocyte surface antigen
- PF3D7_0324300: Plasmodium exported protein (hyp5), unknown function exported protein family 4
- PF3D7_0424600: plasmodium exported protein (phistb)
- PF3D7_0501000: Plasmodium exported protein, unknown function
- PF3D7_0532300: Plasmodium exported protein (PHISTb), unknown function
- PF3D7_0601000: exported protein family 4 Plasmodium exported protein (hyp5), unknown function
- PF3D7_0631600: Plasmodium exported protein (hyp5), unknown function exported protein family 4
- PF3D7_0731300: Plasmodium exported protein (PHISTb), unknown function
- PF3D7_0829600: early transcribed membrane protein 8
- PF3D7_1016900: early transcribed membrane protein 10.3, UIS4
- PF3D7_1039900: Plasmodium exported protein (hyp5), unknown function exported protein family 4
- PF3D7_1101500: Plasmodium exported protein (hyp5), unknown function exported protein family 4
- PF3D7_1101600: exported protein family 3 Plasmodium exported protein (hyp4), unknown function
- PF3D7_1201000: Plasmodium exported protein (PHISTb), unknown function
- PF3D7_1229400: macrophage migration inhibitory factor
- PF3D7_1252700: Plasmodium exported protein (PHISTb), unknown function
- PF3D7_1302200: early transcribed membrane protein 13
- PF3D7_1401400: early transcribed membrane protein 14.1
- PF3D7_1445700: conserved Plasmodium protein, unknown function

Pathway name: Established and putative Maurer’s clefts proteins

Category: Physiology > Protein Export
